TRNA-queuosine biosynthesis in Cronobacter sakazakii (strain ATCC BAA-894) (Enterobacter sakazakii)

Class: tRNA modification

Member: S-adenosylmethionine:tRNA ribosyltransferase-isomerase, gene queA (ESA_02897), UniProt A7MEL5, EC 2.4.99.17
  7-aminomethyl-7-carbaguanosine(34) in tRNA + S-adenosyl-L-methionine = epoxyqueuosine(34) in tRNA + adenine + L-methionine + 2 H(+) [RHEA:32155]
  Location: Cytoplasm
  Function: Transfers and isomerizes the ribose moiety from AdoMet to the 7-aminomethyl group of 7-deazaguanine (preQ1-tRNA) to give epoxyqueuosine (oQ-tRNA).
  Evidence for the pathway: by sequence model
Member: NADPH-dependent 7-cyano-7-deazaguanine reductase, gene queF (ESA_00511), UniProt A7MR08, EC 1.7.1.13
  7-aminomethyl-7-carbaguanine + 2 NADP(+) = 7-cyano-7-carbaguanine + 2 NADPH + 3 H(+) [RHEA:13409]
  Location: Cytoplasm
  Evidence for the pathway: by sequence model
